# 4,5-Chrysenedicarboxylate <=> 5-Chrysenecarboxylate + CO2
KEGG reaction R09208

[Equation]
4,5-Chrysenedicarboxylate <=> 5-Chrysenecarboxylate + CO2

[Compounds]
- CO2 (C00011, CO2)
- 4,5-Chrysenedicarboxylate (C18277, C20H12O4)
- 5-Chrysenecarboxylate (C18282, C19H12O2)

[Substrate-product pairs]
- 4,5-Chrysenedicarboxylate / 5-Chrysenecarboxylate (RC00390)

[Pathways]
- Polycyclic aromatic hydrocarbon degradation (map00624)
- Microbial metabolism in diverse environments (map01120)

[Enzymes]
- (EC 4.1.1.-)

[Comment]
- 4,5-Chrysenedicarboxylate decarboxylase
